Organism: Homo sapiens

Complexes listed under this subunit:
- [this subunit] x2 [PDB; PDB:6r6u]

Subunit: ACOD1